bathocuproine sulfonate
organism not stated, Comparative Toxicogenomics Database, MeSH C028559

Interactions in context:
- [bathocuproine sulfonate co-treated with Penicillamine] inhibits the reaction [GLRX protein binds to ATP7A protein] (PMID 20566629)
- [bathocuproine sulfonate results in decreased abundance of Copper] which affects the localization of and affects the glycosylation of and affects the secretion of ATP7A protein mutant form (PMID 12221109)
- Copper inhibits the reaction [[bathocuproine sulfonate results in decreased abundance of Copper] which affects the localization of and affects the glycosylation of and affects the secretion of ATP7A protein mutant form] (PMID 12221109)
